MNXR164594: 3beta-hydroxysteroid-4beta-carboxylate 3-dehydrogenase (decarboxylating)

Reaction: NAD(P) (MNXM137) + a 3beta-hydroxy-4alpha-methylsteroid-4beta-carboxylate (MNXM743102) = CO2 (MNXM13) + NAD(P)H (MNXM162231) + a 4alpha-methyl-3-oxosteroid (MNXM743103)
Not balanced or not checked.
EC numbers: 1.1.1.417 (3beta-hydroxysteroid-4beta-carboxylate 3-dehydrogenase (decarboxylating))

The same reaction in each source database:
- MetaCyc RXN-20109: a 3beta-hydroxy-4alpha-methylsteroid-4beta-carboxylate + NAD(P)+ => a 4alpha-methyl-3-oxosteroid + CO2 + NAD(P)H
